Regulation of chondrocyte differentiation enabled by msmo1 and lss Drer
Organism: Danio rerio
Type: Gene Ontology causal activity model
Gene products: lss, msmo1

Activities:
1. activity of msmo1 [PMID 32430393]
   is causally upstream of or within regulation of chondrocyte differentiation [PMID 32430393]

2. activity of lss [PMID 32430393]
   is causally upstream of or within regulation of chondrocyte differentiation [PMID 32430393]

3. activity of msmo1 [PMID 32430393]
   is causally upstream of or within cholesterol biosynthetic process [PMID 32430393]

4. activity of lss [PMID 32430393]
   is causally upstream of or within cholesterol biosynthetic process [PMID 32430393]
Other statements:
- molecular_function
- msmo1
- regulation of chondrocyte differentiation